Organism: Homo sapiens

Regulation collected from pathway and interaction resources:
AR (Androgen receptor) regulates transcription of [this gene product] [HTRIdb; PMID 20610535]

Intercellular roles and location: intracellular

Target: C1orf226
Identifier: A1L170
Protein name: Uncharacterized protein C1orf226